Iron-sulfur cluster biosynthesis in Vibrio vulnificus (strain CMCP6)

Class: Cofactor biosynthesis

Member: Cysteine desulfurase IscS, gene iscS (VV1_0438), UniProt Q8DEY7, EC 2.8.1.7
  (sulfur carrier)-H + L-cysteine = (sulfur carrier)-SH + L-alanine [RHEA:43892]
  Cofactors: pyridoxal 5'-phosphate
  Location: Cytoplasm
  Evidence for the pathway: by sequence model
